EC 4.2.1.70, pseudouridylate synthase (SABIO-RK enzyme)
Other names: uracil hydro-lyase (adding D-ribose 5-phosphate; pseudouridine-5'-phosphate-forming); pseudouridylic acid synthetase; pseudouridine monophosphate synthetase; 5-ribosyluracil 5-phosphate synthetase; pseudouridylate synthetase; upsilonUMP synthetase; uracil hydro-lyase (adding D-ribose 5-phosphate)
Class: Lyases > Carbon-oxygen lyases > Hydro-lyases

Reactions measured:
- Uracil + D-Ribose 5-phosphate <-> H2O + Pseudouridine 5'-phosphate